Module: Lysine biosynthesis, DAP aminotransferase pathway, aspartate => lysine
KEGG module M00527
Class: Pathway modules > Amino acid metabolism > Lysine metabolism

[Reaction steps]
1) L-Aspartate => 4-Phospho-L-aspartate. ATP + L-Aspartate <=> ADP + 4-Phospho-L-aspartate (R00480, EC 2.7.2.4); catalysed by aspartate kinase (lysC, K00928), bifunctional aspartokinase / homoserine dehydrogenase 1 (thrA, K12524), bifunctional aspartokinase / homoserine dehydrogenase 2 (metL, K12525), bifunctional diaminopimelate decarboxylase / aspartate kinase (lysAC, K12526). Genes: budding yeast HOM3; Arabidopsis AK3, AK-LYS1, CARAB-AK-LYS, AK-HSDH_I, AK-HSDH_II; E. coli lysC, thrA, metL.
2) 4-Phospho-L-aspartate => L-Aspartate 4-semialdehyde. L-Aspartate 4-semialdehyde + Orthophosphate + NADP+ <=> 4-Phospho-L-aspartate + NADPH + H+ (R02291, EC 1.2.1.11); catalysed by aspartate-semialdehyde dehydrogenase (asd, K00133). Genes: budding yeast HOM2; Arabidopsis AT1G14810; E. coli asd.
3) L-Aspartate 4-semialdehyde => (2S,4S)-4-Hydroxy-2,3,4,5-tetrahydrodipicolinate. L-Aspartate 4-semialdehyde + Pyruvate <=> (2S,4S)-4-Hydroxy-2,3,4,5-tetrahydrodipicolinate + H2O (R10147, EC 4.3.3.7); catalysed by 4-hydroxy-tetrahydrodipicolinate synthase (dapA, K01714). Genes: Arabidopsis DHDPS2, DHDPS1; E. coli dapA.
4) (2S,4S)-4-Hydroxy-2,3,4,5-tetrahydrodipicolinate => 2,3,4,5-Tetrahydrodipicolinate. 2,3,4,5-Tetrahydrodipicolinate + NAD+ + H2O <=> (2S,4S)-4-Hydroxy-2,3,4,5-tetrahydrodipicolinate + NADH + H+ (R04198, EC 1.17.1.8); catalysed by 4-hydroxy-tetrahydrodipicolinate reductase (dapB, K00215). Genes: Arabidopsis AT2G44040, AT3G59890; E. coli dapB. Alternatively: 2,3,4,5-Tetrahydrodipicolinate + NADP+ + H2O <=> (2S,4S)-4-Hydroxy-2,3,4,5-tetrahydrodipicolinate + NADPH + H+ (R04199, EC 1.17.1.8); catalysed by 4-hydroxy-tetrahydrodipicolinate reductase (dapB, K00215). Genes: Arabidopsis AT2G44040, AT3G59890; E. coli dapB.
5) 2,3,4,5-Tetrahydrodipicolinate => LL-2,6-Diaminoheptanedioate. LL-2,6-Diaminoheptanedioate + 2-Oxoglutarate <=> 2,3,4,5-Tetrahydrodipicolinate + L-Glutamate + H2O (R07613, EC 2.6.1.83); catalysed by LL-diaminopimelate aminotransferase (K10206). Genes: Arabidopsis ALD1, AGD2.
6) LL-2,6-Diaminoheptanedioate => meso-2,6-Diaminoheptanedioate. LL-2,6-Diaminoheptanedioate <=> meso-2,6-Diaminoheptanedioate (R02735, EC 5.1.1.7); catalysed by diaminopimelate epimerase (dapF, K01778). Genes: Arabidopsis AT3G53580; E. coli dapF.
7) meso-2,6-Diaminoheptanedioate => L-Lysine. meso-2,6-Diaminoheptanedioate <=> L-Lysine + CO2 (R00451, EC 4.1.1.20); catalysed by diaminopimelate decarboxylase (lysA, K01586), bifunctional diaminopimelate decarboxylase / aspartate kinase (lysAC, K12526). Genes: Arabidopsis AT3G14390, AT5G11880; E. coli lysA.

[Required orthologs, block by block]
1) aspartate kinase (lysC, K00928) or bifunctional aspartokinase / homoserine dehydrogenase 1 (thrA, K12524) or bifunctional aspartokinase / homoserine dehydrogenase 2 (metL, K12525) or bifunctional diaminopimelate decarboxylase / aspartate kinase (lysAC, K12526)
2) aspartate-semialdehyde dehydrogenase (asd, K00133)
3) 4-hydroxy-tetrahydrodipicolinate synthase (dapA, K01714)
4) 4-hydroxy-tetrahydrodipicolinate reductase (dapB, K00215)
5) LL-diaminopimelate aminotransferase (K10206)
6) diaminopimelate epimerase (dapF, K01778)
7) diaminopimelate decarboxylase (lysA, K01586) or bifunctional diaminopimelate decarboxylase / aspartate kinase (lysAC, K12526)

[Logical definition]
(K00928,K12524,K12525,K12526) K00133 K01714 K00215 K10206 K01778 (K01586,K12526)

[Organisms with the complete set]
- 1836 genomes: Bacteria 1558, Plants 174, Archaea 102, Protists 1, Other 1
- Including Arabidopsis thaliana (thale cress)

[Pathways]
- Lysine biosynthesis (map00300)
- Metabolic pathways (map01100)
- Biosynthesis of secondary metabolites (map01110)
- Biosynthesis of amino acids (map01230)
